Type: synthetic organic

Targets:
5-HT2A receptor [HTR2A] (antagonist; pKi 9.1; human; PMID 22223878)
5-HT6 receptor [HTR6] (antagonist; pKi 9.8; human; PMID 22223878)

Ligand: [11C]GSK215083